Reactions and enzymes of one metabolic pathway
- acetate-CoA ligase (EC 6.2.1.1) [Homo sapiens ACSS1, ACSS2, ACSS3, DIP2A; Mus musculus Acss1, Acss2, Acss3, Dip2a; Saccharomyces cerevisiae S288C ACS1, ACS2; Escherichia coli K-12 acs; Arabidopsis thaliana ACS, AAE7; Bacillus subtilis subsp. subtilis str. 168 acsA]; propionate-CoA ligase (EC 6.2.1.17) [Homo sapiens ACSS1, ACSS2, ACSM3, ACSS3; Mus musculus Acss1, Acss2, Acsm3, Acss3; Escherichia coli K-12 prpE]; 3-hydroxypropionyl-CoA synthase (EC 6.2.1.36): ATP + acetate + CoA = AMP + diphosphate + acetyl-CoA
   note: two-step reaction (see R00316+R00236); natural substrates
   ids: KEGG R00235; MetaCyc ACETATE--COA-LIGASE-RXN; SABIO-RK 179; BRENDA BR60
Gene names in square brackets are Swiss-Prot proteins with that EC number.

Pathway: acetate and ATP formation from acetyl-CoA III (MetaCyc pathway; reactions matched in BKMS-react)